Pathway: CDP-diacylglycerol biosynthesis
Organism: Salmonella dublin (strain CT_02021853)

Class: Phospholipid metabolism

Sub-pathway: CDP-diacylglycerol from sn-glycerol 3-phosphate
Step 1 of 3: Glycerol-3-phosphate acyltransferase, gene plsB (SeD_A4629), UniProt B5FQQ9, EC 2.3.1.15
  sn-glycerol 3-phosphate + an acyl-CoA = a 1-acyl-sn-glycero-3-phosphate + CoA [RHEA:15325]
  Location: Cell inner membrane; Peripheral membrane protein; Cytoplasmic side
  Evidence for the pathway: by sequence model
